RASSF4: pathway-derived functional interactions
Reactome functional interaction network. Organism: Homo sapiens.

- RASSF4 is acted on by [expression control] NR3C1.